Category: serinc
Organism: Homo sapiens
Source: Surfaceome, functional category of intercellular communication
Parent category: transporter

Members (5):
1. SERINC1, SERINC2, SERINC3, SERINC4, SERINC5